Riboflavin, FMN, and FAD biosynthesis
Saccharomyces cerevisiae pathway, WikiPathways WP381
Classified as: riboflavin metabolic pathway

Pathway describing the biosynthesis of riboflavin, FMN, and FAD.

How the pathway is wired (the order is not curated; it follows the arrows of the diagram):
1. 5-amino-6-ribitylamino-2,4(1H,3H)-pyrimidinedione 5'-phosphate is converted to 6,7-dimethyl-8-(1-D-ribityl)lumazine + 3,4-Dihydroxy-2-butanone-4-P + phosphate (catalysed by RIB4)
2. 6,7-dimethyl-8-(1-D-ribityl)lumazine is converted to riboflavin + 4-(1-D-ribitylamino)-5-amino-2,6-dihdroxypyrimidine (catalysed by RIB5)
3. riboflavin + ATP is converted to FMN + ADP (catalysed by FMN1)
4. FMN + ATP is converted to FAD + pyrophosphate (catalysed by FAD1)
5. GTP + 3 H2O is converted to 2,5-diamino-6-(ribosylamino)-4-(3H)-pyrimidinone 5'-phosphate + formate + pyrophosphate (catalysed by RIB1)
6. 2,5-diamino-6-(ribosylamino)-4-(3H)-pyrimidinone 5'-phosphate is converted to 2,5-diamino-6-ribitylamino-4(3H)-pyrimidinone 5'-phosphate (catalysed by RIB7)
7. 2,5-diamino-6-ribitylamino-4(3H)-pyrimidinone 5'-phosphate is converted to 5-amino-6-ribitylamino-2,4(1H,3H)-pyrimidinedione 5'-phosphate (catalysed by RIB2)
8. ribulose-5-phosphate is converted to 3,4-Dihydroxy-2-butanone-4-P + formate (catalysed by RIB3)

Members (8): RIB3, RIB7, FAD1, RIB5, RIB4, FMN1, RIB2, RIB1

Compounds: formate (CHEBI:15740), 5-amino-6-ribitylamino-2,4(1H,3H)-pyrimidinedione 5'-phosphate, 3 H2O (CHEBI:15377), 2,5-diamino-6-ribitylamino-4(3H)-pyrimidinone 5'-phosphate, 6,7-dimethyl-8-(1-D-ribityl)lumazine (CHEBI:17601), 4-(1-D-ribitylamino)-5-amino-2,6-dihdroxypyrimidine, 3,4-Dihydroxy-2-butanone-4-P (CHEBI:50608), 2,5-diamino-6-(ribosylamino)-4-(3H)-pyrimidinone 5'-phosphate, ATP (CAS 1927-31-7), ADP (CAS 58-64-0), pyrophosphate (CAS 2466-09-3), ribulose-5-phosphate (CAS 4151-19-3), FMN (CAS 146-17-8), FAD (CAS 146-14-5), riboflavin (CAS 83-88-5), GTP (CAS 2564-35-4), phosphate (CAS 14265-44-2)

Notes on components:
- 3,4-Dihydroxy-2-butanone-4-P: 3,4-Dihydroxy-2-butanone-4-phosphate